Automatic matches of the figure's words to Homo sapiens gene names (unchecked): IL1B, TG, FAS, ABCG8, ABCG5

Caption: Cholesterol-dependent inflammatory response and cell death in the hepatocyte. Cholesterol and fatty acids are delivered to the hepatocyte from remnant particles or as free fatty acids after increased lipolysis in the adipose tissue. The increased flux of fatty acids through mitochondrial oxidation alongside cholesterol-induced mitochondrial dysfunction result in an increased burden of reactive oxygen intermediates. In particular in the presence of ω-6-polyunsaturated fatty acids, this leads to an increased production of lipid peroxidation products such as malondialdehyde or 4-hydroxynonenal. Cholesterol may be excreted into the bile via ABCG5/8 or after conversion into bile acids via the bile salt export pump. Alternatively, it may react with fatty acids to inert cholesterol esters that are either exported together with triglycerides into VLDL or, if VLDL production reaches its limit, stored in lipid droplets. Excess cholesterol is converted into oxysterols, in particular in the presence of reactive oxygen species. Oxysterol may activate the liver X receptor that directly or indirectly triggers the synthesis of ABCG5/8 and enzymes involved in the fatty acid synthesis. The latter contributes further to the lipid burden of the hepatocyte. Oxysterols may also activate NFκB and thereby enhance, for example, the production of pro-IL-1β. At the same time, free cholesterol and cholesterol crystals formed in lipid droplets may cause ER stress and thereby activate the inflammasome, which converts pro-IL-1β into the secreted mature form. Oxysterols and cholesterol may trigger the mitochondrial apoptotic pathway. Oxysterols in addition may inhibit Akt-dependent survival pathways. 4-HNE = 4-hydroxynonenal, ABCG = ATP-cassette transport protein family G, AcCoA = acetyl-coenzyme A, Akt = protein kinase B, BA = bile acids, BSEP = bile salt export pump, CC = cholesterol crystals, Cho = cholesterol, ChoE = cholesterol ester, CYP = cytochrome P 450, DESAT = desaturase, ELOV = elongase, ER = endoplasmic reticulum, FA = fatty acid, FAS = fatty acid synthase, IL = interleukin, LD = lipid droplet, LXR = liver X receptor, MDA = malondialdehyde, Mito = mitochondrium, NFκB = nuclear factor kappa B, Nucl = nucleus, OxyS = oxysterole, REM = remnant particle (chylomicron remnant, intermediary density lipoprotein), ROI = reactive oxygen intermediates, TG = triglyceride, VLDL = very low density lipoprotein.
Paper: Dietary cholesterol does not break your heart but kills your liver. Gerhard P. Püschel, et al. Porto Biomed J. 2018 Aug;3(1):e12. PMC6726297, Figure 1
Pathway figure: Cholesterol-dependent inflammatory response and cell death in the hepatocyte
